Enzyme: FMN reductase [NAD(P)H]
EC 1.5.1.39
Class: Oxidoreductases > Acting on the CH-NH group of donors > With NAD+ or NADP+ as acceptor
Systematic name: FMNH2:NAD(P)+ oxidoreductase
Also called: FRG

[Reaction]
* FMNH2 + NAD(P)+ = FMN + NAD(P)H + H+

[Reactions in KEGG]
* Reduced FMN + NAD+ <=> FMN + NADH + H+ (R05705)
* Reduced FMN + NADP+ <=> FMN + NADPH + H+ (R05706)

[Substrates]
* FMNH2; NAD+; NADP+

[Products]
* FMN; NADH; NADPH; H+

[Pathways]
* Riboflavin metabolism (map00740)
* Metabolic pathways (map01100)

[Comment]
* Contains FMN. The enzyme can utilize NADH and NADPH with similar reaction rates. Different from EC 1.5.1.42, FMN reductase (NADH) and EC 1.5.1.38, FMN reductase (NADPH). The luminescent bacterium Vibrio harveyi possesses all three enzymes [1]. Also reduces riboflavin and FAD, but more slowly.

[Orthologs]
* FMN reductase [NAD(P)H] (nfrA2, K19286)

[History]
* EC 1.5.1.39 created 2011

[References]
* Watanabe H and Hastings JW. Specificities and properties of three reduced pyridine nucleotide-flavin mononucleotide reductases coupling to bacterial luciferase. Mol Cell Biochem 44:181-7 (1982) PMID:6981058
